Negative regulation of STAT1 and STAT3 signaling pathway
Redox Regulation of STAT1 and STAT3 Signaling. Elena Butturini, et al. Int J Mol Sci. 2020 Oct;21(19):7034. PMC7582491, F4

Negative regulation of STAT1 and STAT3 signaling pathway. Key steps of STAT1/3 signaling negative regulation. Phosphotyrosine Phosphatases (PTP) and Suppressors of Cytokine Signaling (SOCS) dephosphorylate JAKs as well as STATs in the cytoplasm whereas the Inhibitory Proteins of Activated STATs (PIAS) operate on STATs dimers in the cytoplasm as well as into the nucleus.

Automatic matches of the figure's words to Homo sapiens gene names (unchecked): JAK1, JAK2, JAK3, TYK2, CISH, STAT1, STAT5A, STAT6, STAT2, STAT3, STAT4, STAT5B
